A biosynthetic gene cluster
Organism: Oryza sativa Japonica Group (NCBI taxon 39947)
Biosynthetic class: terpene
Locus: AP008208.2, positions 22520469-22764099. Evidence linking the locus to the compound: Heterologous expression; Gene expression correlated with compound production; Enzymatic assays
Annotation: completeness unknown, quality questionable.

Genes, in cluster order
- Os02g0569000 (BAF09097.1; 501 aa, + strand). predicted role: biosynthetic, additional; domains p450
- Os02g0569400 (BAF09098.1; 500 aa, + strand). predicted role: biosynthetic, additional; domains p450
- Os02g0569900 (BAF09099.1; 499 aa, + strand). predicted role: biosynthetic, additional; domains p450
- Os02g0570400 (BAF09100.1; 829 aa, + strand). predicted role: biosynthetic; domains Terpene_synth, Terpene_synth_C
- Os02g0570500 (BAF09101.1; 489 aa, + strand). predicted role: biosynthetic, additional; domains p450
- Os02g0570700 (BAF09102.1; 518 aa, - strand). predicted role: biosynthetic, additional; domains p450
- Os02g0571100 (BAH91759.1; 800 aa, + strand). predicted role: biosynthetic; domains Terpene_synth, Terpene_synth_C
- Os02g0571300 (BAF09104.1; 821 aa, - strand). predicted role: biosynthetic; domains Terpene_synth, Terpene_synth_C
- Os02g0571800 (BAF09105.1; 624 aa, - strand). predicted role: biosynthetic; domains Terpene_synth, Terpene_synth_C
- Os02g0571900 (BAF09106.1; 512 aa, - strand). predicted role: biosynthetic, additional; domains p450
- Os02g0572000 (BAF09107.1; 117 aa, + strand)

References: PMID 21985968, PMID 19825834, doi:10.1105/tpc.108.063677, doi:10.1016/j.febslet.2011.09.038, doi:10.1016/s0031-9422(96)00534-1

This cluster makes phytocassane, oryzalides (MIBiG BGC0000672).

Compounds
- phytocassane: C20H28O3, 316.2038 Da; class Diterpenoid; SMILES C[C@@H]1[C@@H]2CC[C@@H]3[C@@]([C@H]2C(=O)C=C1C=C)(C[C@@H](C(=O)C3(C)C)O)C; bioactivity: antifungal at 2.0 µg/mL; structure evidence: NMR [doi:10.1105/tpc.108.063677, doi:10.1016/j.febslet.2011.09.038]; database ids pubchem:10313699
- oryzalides: C19H28O4, 320.1988 Da; class Diterpenoid; SMILES C[C@@]12[C@@H](OC(=O)C(C1CC[C@]34C2CCC(C3)[C@]5(C4O5)C)(C)C)O; structure evidence: NMR [doi:10.1105/tpc.108.063677]; database ids pubchem:90658693